androsterone:NAD+ oxidoreductase
KEGG reaction R02476

## Equation
Androsterone + NAD+ <=> 5alpha-Androstane-3,17-dione + NADH + H+

## Compounds
* NAD+ (C00003, C21H28N7O14P2)
* NADH (C00004, C21H29N7O14P2)
* H+ (C00080, H)
* Androsterone (C00523, C19H30O2)
* 5alpha-Androstane-3,17-dione (C00674, C19H28O2)

## Substrate-product pairs
* NAD+ / NADH (RC00001)
* Androsterone / 5alpha-Androstane-3,17-dione (RC00144)

## Pathways
* Steroid hormone biosynthesis (map00140)
* Metabolic pathways (map01100)

## Enzymes
* 3(or 17)alpha-hydroxysteroid dehydrogenase (EC 1.1.1.209)
* 3alpha-hydroxysteroid 3-dehydrogenase (Re-specific) (EC 1.1.1.213)
* 3alpha(17beta)-hydroxysteroid dehydrogenase (NAD+) (EC 1.1.1.239)
* 3alpha-hydroxysteroid 3-dehydrogenase (EC 1.1.1.357)
* 3alpha-hydroxysteroid 3-dehydrogenase (Si-specific) (EC 1.1.1.50)
* (EC 1.1.1.-)

## Orthologs
* 3alpha-hydroxysteroid 3-dehydrogenase / chlordecone reductase (AKR1C4, K00037): human AKR1C4
* 3alpha-hydroxysteroid 3-dehydrogenase (AKR1C2, K00089): human AKR1C1, AKR1C2
* 17beta-estradiol 17-dehydrogenase / all-trans-retinol dehydrogenase (NAD+) / 3alpha(17beta)-hydroxysteroid dehydrogenase (NAD+) (HSD17B6, K13369): human HSD17B6
* 11-cis-retinol dehydrogenase / 3alpha-hydroxysteroid dehydrogenase (RDH5, K00061): human RDH5
* retinol dehydrogenase / 3alpha-hydroxysteroid dehydrogenase (DHRS9, K11149): human DHRS9

## Cross-references
* RHEA: 20384
